lazabemide
organism not stated, Comparative Toxicogenomics Database, MeSH C059303

Lazabemide results in decreased activity of protein:
- MAOB (PMID 10927030)

Effects on cell and tissue processes:
- lazabemide results in decreased membrane lipid catabolic process, in Cell Membrane (PMID 10927030)
